Network: Transport of iodide
KEGG network element N00786, Homo sapiens
Type: Reference

[Definition]
Iodide(blood) -- (SLC5A5,SLC26A4) -> Iodide

[Steps]
1) Iodide(blood) (Iodide) is converted or moved to Iodide by (SLC5A5,SLC26A4).

[Metabolites]
- Iodide (C00708)

[Genes]
- SLC5A5; solute carrier family 5 member 5 (GeneID 6528)
- SLC26A4; solute carrier family 26 member 4 (GeneID 5172)

[Network maps]
- TRH-TSH-TH signaling (nt06322)

[Pathways]
- Thyroid hormone synthesis (hsa04918)

[References]
- Bizhanova A and Kopp P. Minireview: The sodium-iodide symporter NIS and pendrin in iodide homeostasis of the thyroid. Endocrinology 150:1084-90 (2009) doi:10.1210/en.2008-1437
- Pesce L and Kopp P. Iodide transport: implications for health and disease. Int J Pediatr Endocrinol 2014:8 (2014) doi:10.1186/1687-9856-2014-8
